Organism: Salmonella dublin (strain CT_02021853)

Sub-pathway: L-glutamate and succinate from L-arginine
Step 1 of 5: Arginine N-succinyltransferase, gene astA (SeD_A2042), UniProt B5FJD7, EC 2.3.1.109
  succinyl-CoA + L-arginine = N(2)-succinyl-L-arginine + CoA + H(+) [RHEA:15185]
  Function: Catalyzes the transfer of succinyl-CoA to arginine to produce N(2)-succinylarginine.
  Evidence for the pathway: by sequence model
Step 2 of 5: N-succinylarginine dihydrolase, gene astB (SeD_A2040), UniProt B5FJD5, EC 3.5.3.23
  N(2)-succinyl-L-arginine + 2 H2O + 2 H(+) = N(2)-succinyl-L-ornithine + 2 NH4(+) + CO2 [RHEA:19533]
  Function: Catalyzes the hydrolysis of N(2)-succinylarginine into N(2)-succinylornithine, ammonia and CO(2).
  Evidence for the pathway: by sequence model
Step 3 of 5: Succinylornithine transaminase, gene astC (SeD_A2043), UniProt B5FJD8, EC 2.6.1.81
  N(2)-succinyl-L-ornithine + 2-oxoglutarate = N-succinyl-L-glutamate 5-semialdehyde + L-glutamate [RHEA:16953]
  Cofactors: pyridoxal 5'-phosphate
  Evidence for the pathway: by sequence model
Step 4 of 5: N-succinylglutamate 5-semialdehyde dehydrogenase, gene astD (SeD_A2041), UniProt B5FJD6, EC 1.2.1.71
  N-succinyl-L-glutamate 5-semialdehyde + NAD(+) + H2O = N-succinyl-L-glutamate + NADH + 2 H(+) [RHEA:10812]
  Function: Catalyzes the NAD-dependent reduction of succinylglutamate semialdehyde into succinylglutamate.
  Evidence for the pathway: by sequence model
Step 5 of 5: Succinylglutamate desuccinylase, gene astE (SeD_A2039), UniProt B5FJD4, EC 3.5.1.96
  N-succinyl-L-glutamate + H2O = L-glutamate + succinate [RHEA:15169]
  Cofactors: Zn(2+)
  Function: Transforms N(2)-succinylglutamate into succinate and glutamate.
  Evidence for the pathway: by sequence model

Pathway: L-arginine degradation via AST pathway (amino-acid degradation) in Salmonella dublin (strain CT_02021853).
